Reaction: H2O + N-Pentanoyl-L-homoserine lactone <-> N-Pentanoyl-L-homoserine (SABIO-RK)

Bacillus thuringiensis: quorum-quenching N-acyl-homoserine lactonase (EC 3.1.1.81), aiiA (A3FJ64). Source: Mechanism of the quorum-quenching lactonase (AiiA) from Bacillus thuringiensis. 2. Substrate modeling and active site mutations (PMID 18627130).
  H2O + N-Pentanoyl-L-homoserine lactone => N-Pentanoyl-L-homoserine; cofactor Co2+
  N-Pentanoyl-L-homoserine lactone + H2O => N-Pentanoyl-L-homoserine; cofactor Co2+